Pex14 (peroxisomal biogenesis factor 14)
Rattus norvegicus, PhosphoSitePlus regulatory sites

Protein type: Adaptor/scaffold
UniProt: Q642G4

Modified sites with a known effect (3):
- S232 phosphorylation: NRRQFPPsPSAPKIP | function: molecular association, regulation; intracellular localization; protein conformation | protein binding: PEX13 (induced); Catalase (disrupted); PEX14 (induced) | PMID 32831175; 32854114
- S247 phosphorylation: SWQIPVKsPSPSSPA | function: molecular association, regulation; intracellular localization | protein binding: Catalase (disrupted) | note: regulates peroxisomal catalase import | PMID 32831175
- S252 phosphorylation: VKSPSPSsPAAVNHH | function: molecular association, regulation; intracellular localization | protein binding: Catalase (disrupted) | note: regulates peroxisomal catalase import | PMID 32831175
